Candidate Homo sapiens genes, from OCR of the figure and alias matching: PNP

Caption: Uric acid pathway and action site of urate-lowering therapies. *Drugs in italics are agents still under development or still not approved. **Dashed arrow representing lack of metabolic step in humans, due to evolutionary loss of uricase enzyme.PNP, purine nucleoside phosphorylase; XO, xanthine oxidase.
Paper: Treatment of hyperuricemia in gout: current therapeutic options, latest developments and clinical implications. Sebastian E. Sattui, et al. Ther Adv Musculoskelet Dis. 2016 Aug;8(4):145-159. PMC4959626, F1
Pathway figure: Uric acid pathway and action site of urate-lowering therapies
